Compound: 4-p-Coumaroylquinic acid
KEGG compound C10441

## Properties
Formula: C16H18O8
Exact mass: 338.1002
Mol weight: 338.31

## Cross-references
CAS: 93451-44-6
PubChem: 12625
KNApSAcK: C00002730 C00032657
NIKKAJI: J2.773.230E
